Candidate Homo sapiens genes, from OCR of the figure and alias matching: MAP2K1, PRKCZ, PRKCA, MAP2K2, ORAI1, PRKD3, PRKCQ, PRKCD, PRKCE, MAPK3, PRKCB, PRKCI, PRKCG, MAPK1, PRKCH

Caption: NEDDylation inhibition by pevonedistat induces eIF2α de-phosphorylation which reduces the cellular level of STIM1 and in turn changes the stoichiometric ratio between Orai1:STIM1, leading to CRAC activation and concomitant increase of Ca2+ influx. De-phosphorylation of eIF2α also contributes ER stress which may also contribute to activation of SOCE with pevonedistat-mediated NEDDylation inhibition in ALL cells. Pevonedistat-induced mobilization of intracellular Ca2+ will activated PKC and its downstream pro-survival MEK/ERK signaling cascade to promote phosphorylation and inhibition of the pro-apoptotic BIM activity. Treatment with SEL will inhibit the MEK/ERK pathway, and promote de-phosphorylation of BIM to increase its pro-apoptotic activity, resulting in synergistic cell death in pevonedistat-treated ALL cells.
Paper: Inhibition of the NEDD8 conjugation pathway induces calcium-dependent compensatory activation of the pro-survival MEK/ERK pathway in acute lymphoblastic leukemia. Shuhua Zheng, et al. Oncotarget. 2018 Jan 19;9(5):5529-5544. PMC5814156, Figure 7
Pathway figure: Inhibition of the NEDD8 conjugation pathway induces calcium-dependent compensatory activation of the pro-survival MEK/ERK pathway in acute lymphoblastic leukemia
